MNXR203251: 17,18-epoxy-17-hydroxycur-19-ene N-malonyltransferase

Reaction: malonyl-CoA + 17,18-epoxy-17-hydroxycur-19-ene = Prestrychnine + CoA
Mass and charge balanced.
EC numbers: 2.3.1.325 (17,18-epoxy-17-hydroxycur-19-ene N-malonyltransferase)

The same reaction in each source database:
- Rhea 80919: 17,18-epoxy-17-hydroxycur-19-ene + malonyl-CoA = prestrychnine + CoA
